Relations of Homo sapiens 17,21-dihydroxy-5beta-pregnane-3,11,20-trione in HumanCyc, through Pathway Commons
Pathway Commons derived these pairs by rule from the database's reactions. Any PMIDs belong to those reactions, and may not test the pair.

17,21-dihydroxy-5beta-pregnane-3,11,20-trione is used to produce cortisone.